Organism: Homo sapiens
EC: 3.4.21.4
Location: Secreted; extracellular space
General function: Involved in serine-type endopeptidase activity
Specific function: Preferential cleavage:Arg-|-Xaa, Lys-|-Xaa
Domains: Trypsin (PF00089)

Associated metabolites
Calcium; Isopropyl alcohol (PMID 17139284, 17016423, 10592235); Benzylamine (PMID 17139284, 17016423, 10592235)

Gene Ontology
Function: peptidase activity, acting on l-amino acid peptides; peptidase activity; endopeptidase activity; serine-type endopeptidase activity; hydrolase activity; catalytic activity
Process: proteolysis; protein metabolic process; macromolecule metabolic process; metabolic process

References
PMID 18187866, PMID 3011602, PMID 2598466, PMID 17087724

Protein: Trypsin-2 (gene PRSS2, UniProt P07478, HMDBP08087, locus 7q34); also called Anionic trypsinogen, Serine protease 2, Trypsin II